A KEGG ortholog group

This ortholog is uncharacterized protein.
KEGG ortholog K06992

Genes in model organisms:
Pseudomonas aeruginosa PAO1: PA1762, PA1953
